SynGO synapse annotation of Grip2
GO-CAM causal activity model. Organism: Rattus norvegicus.
Rationale: Fig.4: "ABP Is Located at Synaptic Junctions" - "To establish the synaptic colocalization of ABP, the distribution of ABP was examined by electron microscopy of immunogold-labeled sections of adult rat brain. This confirmed that ABP is present at the postsynaptic membrane of excitatory synapses (Figure 4B). In blocks from layers II-III of somatic sensory cortex and from stratum radiatum of hippocampal CA2, gold particles coding for ABP showed a clear association with asymmetric synapses, though not all synapses were labeled." - " Labeling was at its highest concentration 15-30 nm inside the postsynaptic membrane, extending ~100 nm into the cytoplasm (Figure 4C). Examining labeling on the "lateral" axis (tangential to the synaptic membrane), particles within 40 nm of the postsynaptic membrane were almost completely confined to the synaptic active zone (Figure 4D).". Experimental description: - "Briefly, six 2-month-old rats were decapitated, .." - "Immunocytochemistry on Brain Sections: Male Sprague-Dawley rats (300-350 g) were anesthetized with ..."

Annotated activities:
1. activity of Grip2 [cell fractionation, electron microscopy, immunodetection assay, qualitative western immunoblotting: PMID 9768844]
   occurs in: postsynaptic density, intracellular component (part of glutamatergic synapse (part of neocortex)) [PMID 9768844]

2. activity of Grip2 [cell fractionation, electron microscopy, immunodetection assay, qualitative western immunoblotting: PMID 9768844]
   occurs in: postsynaptic density, intracellular component (part of glutamatergic synapse (part of hippocampal formation)) [PMID 9768844]

Gene products: Grip2